L-lysine biosynthesis via DAP pathway in Vibrio vulnificus (strain CMCP6)

Class: Amino-acid biosynthesis

Sub-pathway: (S)-tetrahydrodipicolinate from L-aspartate
Step 3 of 4: 4-hydroxy-tetrahydrodipicolinate synthase, gene dapA (VV1_1912), UniProt Q8DBB0, EC 4.3.3.7
  L-aspartate 4-semialdehyde + pyruvate = (2S,4S)-4-hydroxy-2,3,4,5-tetrahydrodipicolinate + H2O + H(+) [RHEA:34171]
  Location: Cytoplasm
  Evidence for the pathway: by sequence model
Step 4 of 4: 4-hydroxy-tetrahydrodipicolinate reductase, gene dapB (VV1_0567), UniProt Q8DEM0, EC 1.17.1.8
  (S)-2,3,4,5-tetrahydrodipicolinate + NAD(+) + H2O = (2S,4S)-4-hydroxy-2,3,4,5-tetrahydrodipicolinate + NADH + H(+) [RHEA:35323]
  (S)-2,3,4,5-tetrahydrodipicolinate + NADP(+) + H2O = (2S,4S)-4-hydroxy-2,3,4,5-tetrahydrodipicolinate + NADPH + H(+) [RHEA:35331]
  Location: Cytoplasm
  Evidence for the pathway: by sequence model

Sub-pathway: LL-2,6-diaminopimelate from (S)-tetrahydrodipicolinate (succinylase route)
Step 3 of 3: Succinyl-diaminopimelate desuccinylase, gene dapE (VV1_1916), UniProt Q8DBA6, EC 3.5.1.18
  N-succinyl-(2S,6S)-2,6-diaminopimelate + H2O = (2S,6S)-2,6-diaminopimelate + succinate [RHEA:22608]
  Cofactors: Zn(2+), Co(2+)
  Function: Catalyzes the hydrolysis of N-succinyl-L,L-diaminopimelic acid (SDAP), forming succinate and LL-2,6-diaminopimelate (DAP), an intermediate involved in the bacterial biosynthesis of lysine and meso-diaminopimelic acid, an essential component of bacterial cell walls.
  Evidence for the pathway: by sequence model

Sub-pathway: DL-2,6-diaminopimelate from LL-2,6-diaminopimelate
Step 1 of 1: Diaminopimelate epimerase, gene dapF (VV1_1127), UniProt Q8DD81, EC 5.1.1.7
  (2S,6S)-2,6-diaminopimelate = meso-2,6-diaminopimelate [RHEA:15393]
  Location: Cytoplasm
  Function: Catalyzes the stereoinversion of LL-2,6-diaminopimelate (L,L-DAP) to meso-diaminopimelate (meso-DAP), a precursor of L-lysine and an essential component of the bacterial peptidoglycan.
  Evidence for the pathway: by sequence model
